MNXR172128: 1,4-beta-mannosyl-N-acetylglucosamine phosphorylase

Reaction: alpha-D-mannose 1-phosphate (MNXM1106057) + aldehydo-N-acetyl-D-glucosamine (MNXM728393) = 4-O-beta-D-mannopyranosyl-N-acetyl-D-glucosamine (MNXM1106787) + phosphate (MNXM9)
Mass and charge balanced.
Compounds:
- alpha-D-mannose 1-phosphate (MNXM1106057; chebi:58409), C6H11O9P, charge -2, SMILES O=P([O-])([O-])O[C@H]1O[C@H](CO)[C@@H](O)[C@H](O)[C@@H]1O
- aldehydo-N-acetyl-D-glucosamine (MNXM728393; chebi:17411), C8H15NO6, charge 0, SMILES CC(=O)N[C@@H](C=O)[C@@H](O)[C@H](O)[C@H](O)CO
- 4-O-beta-D-mannopyranosyl-N-acetyl-D-glucosamine (MNXM1106787; chebi:76821), C14H25NO11, charge 0, SMILES CC(=O)N[C@H]1C(O)O[C@H](CO)[C@@H](O[C@@H]2O[C@H](CO)[C@@H](O)[C@H](O)[C@@H]2O)[C@@H]1O
- phosphate (MNXM9; chebi:43474), HO4P, charge -2, SMILES [H]OP(=O)([O-])[O-]
EC numbers: 2.4.1.320 (1,4-beta-mannosyl-N-acetylglucosamine phosphorylase)

The same reaction in each source database:
- SABIO-RK 14232: N-Acetyl-D-glucosamine + alpha-D-Mannose 1-phosphate = Phosphate + 4-O-beta-D-Mannopyranosyl-N-acetyl-D-glucosamine
